3-hydroxyisobutyric acid
Mus musculus, Comparative Toxicogenomics Database, MeSH C020757

Effects on cell and tissue processes:
- [Podophyllotoxin affects carboxylic acid metabolic process] which results in increased abundance of 3-hydroxyisobutyric acid, in Heart (PMID 39706312)
